CPD-160 (cpd24349) in ModelSEED biochemistry

formula C9H16NO8PR2, charge 0; SMILES *C(=O)OC[C@H](COP(=O)([O-])OCC[NH+](C)C)OC(*)=O

Synonyms: a phosphatidyl-N-dimethylethanolamine

MetaCyc CPD-160; BiGG ptd2meeta_SC

Formed in:
- S-Adenosyl-L-methionine + CPD-405 <=> S-Adenosyl-homocysteine + H+ + CPD-160 (rxn17432, EC 2.1.1.71)
- 1,2-Diacyl-sn-glycerol + CDP-N-dimethylethanolamine <=> CMP + H+ + CPD-160 (rxn26773, EC 2.7.8.-)
Consumed in:
- S-Adenosyl-L-methionine + CPD-160 <=> S-Adenosyl-homocysteine + H+ + Lecithin (rxn26762, EC 2.1.1.71)